# Neolinustatin
KEGG compound C08336

[Properties]
- Formula: C17H29NO11
- Exact mass: 423.1741
- Mol weight: 423.41

[Classification]
- Phytochemical compounds > Amino acid related compounds > Cyanogenic glucosides > Cyanogenic glucosides derived from valine or isoleucine
- Glycosides > O-glycosides > Cyanogenic glycosides

[Cross-references]
- CAS: 72229-42-6
- PubChem: 10534
- ChEBI: 7506
- KNApSAcK: C00001450
- J-GLOBAL: J412.306I
